RHEA:50760: sulfite dehydrogenase (quinone)

Enzyme classification: EC 1.8.5.6, sulfite dehydrogenase (quinone)
Equation: a quinone + sulfite + H2O = a quinol + sulfate
Left side:
- a quinone [1,4-benzoquinones]: CHEBI:132124; formula C6O2R4, charge 0; SMILES [1*]C1=C([2*])C(=O)C([3*])=C([4*])C1=O
- sulfite: CHEBI:17359; formula O3S, charge -2; SMILES O=S([O-])[O-]
- H2O [water]: CHEBI:15377; formula H2O, charge 0; SMILES O
Right side:
- a quinol [hydroquinones]: CHEBI:24646; formula C6H2O2R4, charge 0; SMILES [1*]c1c([2*])c(O)c([3*])c([4*])c1O
- sulfate: CHEBI:16189; formula O4S, charge -2; SMILES O=S(=O)([O-])[O-]
Reaction SMILES (left to right): [1*]C1=C([2*])C(=O)C([3*])=C([4*])C1=O.O=S([O-])[O-].[H]O[H]>>[1*]C1=C(O)C([4*])=C([3*])C(O)=C1[2*].O=S(=O)([O-])[O-]
Status: approved, chemically balanced.
Cross-references: MetaCyc RXN-15349; KEGG R11487
General form of 1 reaction(s):
- a menaquinone + sulfite + H2O = a menaquinol + sulfate (RHEA:57012)

Enzymes curated in Swiss-Prot (1 proteins, 1 organisms):
- Allochromatium vinosum (strain ATCC 17899 / DSM 180 / NBRC 103801 / NCIMB 10441 / D) (Chromatium vinosum): soeA, Sulfite dehydrogenase subunit A (D3RNN8; experimental; PMID:24030319)

Literature: PMID:24030319
